Pathway: L-rhamnose metabolism
Organism: Escherichia coli (strain K12 / DH10B)

Class: Carbohydrate metabolism

Member: L-rhamnose mutarotase, gene rhaM (ECDH10B_4091), UniProt B1XB68, EC 5.1.3.32
  alpha-L-rhamnose = beta-L-rhamnose [RHEA:25584]
  Location: Cytoplasm
  Function: Involved in the anomeric conversion of L-rhamnose.
  Evidence for the pathway: by sequence model
